LYL1: innate immunity interactions
Curated in InnateDB. Organism: Homo sapiens.

- ADRB3 interacts with LYL1 (physical association; ADRB3 dna). chromatin immunoprecipitation array, lymphocyte, chronic myeloid leukemia cell line, PMID 18160048
- APP interacts with LYL1 (physical association; APP dna). chromatin immunoprecipitation array, lymphocyte, chronic myeloid leukemia cell line, PMID 18160048
- ARHGEF10 interacts with LYL1 (physical association; ARHGEF10 dna). chromatin immunoprecipitation array, lymphocyte, chronic myeloid leukemia cell line, PMID 18160048
- BCKDK interacts with LYL1 (physical association; BCKDK dna). chromatin immunoprecipitation array, lymphocyte, chronic myeloid leukemia cell line, PMID 18160048
- C18orf54 interacts with LYL1 (physical association; C18orf54 dna). chromatin immunoprecipitation array, lymphocyte, chronic myeloid leukemia cell line, PMID 18160048
- CCDC149 interacts with LYL1 (physical association; CCDC149 dna). chromatin immunoprecipitation array, lymphocyte, chronic myeloid leukemia cell line, PMID 18160048
- CRELD2 interacts with LYL1 (physical association; CRELD2 dna). chromatin immunoprecipitation array, lymphocyte, chronic myeloid leukemia cell line, PMID 18160048
- DCC interacts with LYL1 (physical association; DCC dna). chromatin immunoprecipitation array, lymphocyte, chronic myeloid leukemia cell line, PMID 18160048
- FBXO4 interacts with LYL1 (physical association; FBXO4 dna). chromatin immunoprecipitation array, lymphocyte, chronic myeloid leukemia cell line, PMID 18160048
- GMFB interacts with LYL1 (physical association; GMFB dna). chromatin immunoprecipitation array, lymphocyte, chronic myeloid leukemia cell line, PMID 18160048
- KAT8 interacts with LYL1 (physical association; KAT8 dna). chromatin immunoprecipitation array, lymphocyte, chronic myeloid leukemia cell line, PMID 18160048
- KBTBD11 interacts with LYL1 (physical association; KBTBD11 dna). chromatin immunoprecipitation array, lymphocyte, chronic myeloid leukemia cell line, PMID 18160048
- LIAS interacts with LYL1 (physical association; LIAS dna). chromatin immunoprecipitation array, lymphocyte, chronic myeloid leukemia cell line, PMID 18160048
- LYL1 interacts with ACER2 (physical association; ACER2 dna). chromatin immunoprecipitation array, lymphocyte, chronic myeloid leukemia cell line, PMID 18160048
- LYL1 interacts with AKT1S1 (physical association; AKT1S1 dna). chromatin immunoprecipitation array, lymphocyte, chronic myeloid leukemia cell line, PMID 18160048
- LYL1 interacts with ALS2 (physical association; ALS2 dna). chromatin immunoprecipitation array, lymphocyte, chronic myeloid leukemia cell line, PMID 18160048
- LYL1 interacts with ARL1 (physical association; ARL1 dna). chromatin immunoprecipitation array, lymphocyte, chronic myeloid leukemia cell line, PMID 18160048
- LYL1 interacts with ASCC3 (physical association; ASCC3 dna). chromatin immunoprecipitation array, lymphocyte, chronic myeloid leukemia cell line, PMID 18160048
- LYL1 interacts with ATOH8 (physical association; ATOH8 dna). chromatin immunoprecipitation array, lymphocyte, chronic myeloid leukemia cell line, PMID 18160048
- LYL1 interacts with BRCA1 (physical association; BRCA1 dna). chromatin immunoprecipitation assay, lymphocyte, chronic myeloid leukemia cell line, PMID 18160048
- LYL1 interacts with BTG2 (physical association; BTG2 dna). chromatin immunoprecipitation assay, lymphocyte, chronic myeloid leukemia cell line, PMID 18160048
- LYL1 interacts with C11orf57 (physical association; C11orf57 dna). chromatin immunoprecipitation array, lymphocyte, chronic myeloid leukemia cell line, PMID 18160048
- LYL1 interacts with CACNA2D3 (physical association; CACNA2D3 dna). chromatin immunoprecipitation array, lymphocyte, chronic myeloid leukemia cell line, PMID 18160048
- LYL1 interacts with CCDC84 (physical association; CCDC84 dna). chromatin immunoprecipitation array, lymphocyte, chronic myeloid leukemia cell line, PMID 18160048
- LYL1 interacts with CCND3 (physical association; CCND3 dna). chromatin immunoprecipitation assay, lymphocyte, chronic myeloid leukemia cell line, PMID 18160048
- LYL1 interacts with CENPW (physical association; CENPW dna). chromatin immunoprecipitation array, lymphocyte, chronic myeloid leukemia cell line, PMID 18160048
- LYL1 interacts with CMSS1 (physical association; CMSS1 dna). chromatin immunoprecipitation array, lymphocyte, chronic myeloid leukemia cell line, PMID 18160048
- LYL1 interacts with COX7A2 (physical association; COX7A2 dna). chromatin immunoprecipitation array, lymphocyte, chronic myeloid leukemia cell line, PMID 18160048
- LYL1 interacts with DBR1 (physical association; DBR1 dna). chromatin immunoprecipitation array, lymphocyte, chronic myeloid leukemia cell line, PMID 18160048
- LYL1 interacts with DCDC2 (physical association; DCDC2 dna). chromatin immunoprecipitation array, lymphocyte, chronic myeloid leukemia cell line, PMID 18160048
- LYL1 interacts with DLG2 (physical association; DLG2 dna). chromatin immunoprecipitation array, lymphocyte, chronic myeloid leukemia cell line, PMID 18160048
- LYL1 interacts with EFNA5 (physical association; EFNA5 dna). chromatin immunoprecipitation array, lymphocyte, chronic myeloid leukemia cell line, PMID 18160048
- LYL1 interacts with EGR1 (physical association; EGR1 dna). chromatin immunoprecipitation assay, lymphocyte, chronic myeloid leukemia cell line, PMID 18160048
- LYL1 interacts with ELOVL5 (physical association; ELOVL5 dna). chromatin immunoprecipitation array, lymphocyte, chronic myeloid leukemia cell line, PMID 18160048
- LYL1 interacts with EME1 (physical association; EME1 dna). chromatin immunoprecipitation array, lymphocyte, chronic myeloid leukemia cell line, PMID 18160048
- LYL1 interacts with ERAS (physical association; ERAS dna). chromatin immunoprecipitation array, lymphocyte, chronic myeloid leukemia cell line, PMID 18160048
- LYL1 interacts with FAM19A5 (physical association; FAM19A5 dna). chromatin immunoprecipitation array, lymphocyte, chronic myeloid leukemia cell line, PMID 18160048
- LYL1 interacts with HIST1H4H (physical association; HIST1H4H dna). chromatin immunoprecipitation array, lymphocyte, chronic myeloid leukemia cell line, PMID 18160048
- LYL1 interacts with HOXD13 (physical association; HOXD13 dna). chromatin immunoprecipitation array, lymphocyte, chronic myeloid leukemia cell line, PMID 18160048
- LYL1 interacts with HOXD3 (physical association; HOXD3 dna). chromatin immunoprecipitation array, lymphocyte, chronic myeloid leukemia cell line, PMID 18160048
- LYL1 interacts with HOXD4 (physical association; HOXD4 dna). chromatin immunoprecipitation array, lymphocyte, chronic myeloid leukemia cell line, PMID 18160048
- LYL1 interacts with ID1 (transcriptional regulation; ID1 dna). chromatin immunoprecipitation assay, lymphocyte, chronic myeloid leukemia cell line, PMID 18160048
- LYL1 interacts with ID3 (transcriptional regulation; ID3 dna). chromatin immunoprecipitation assay, lymphocyte, chronic myeloid leukemia cell line, PMID 18160048
- LYL1 interacts with ID4 (transcriptional regulation; ID4 dna). chromatin immunoprecipitation assay, lymphocyte, chronic myeloid leukemia cell line, PMID 18160048
- LYL1 interacts with KAAG1 (physical association; KAAG1 dna). chromatin immunoprecipitation array, lymphocyte, chronic myeloid leukemia cell line, PMID 18160048
- LYL1 interacts with KIF26B (physical association; KIF26B dna). chromatin immunoprecipitation array, lymphocyte, chronic myeloid leukemia cell line, PMID 18160048
- LYL1 interacts with ME3 (physical association; ME3 dna). chromatin immunoprecipitation array, lymphocyte, chronic myeloid leukemia cell line, PMID 18160048
- LYL1 interacts with MEIS1 (physical association; MEIS1 dna). chromatin immunoprecipitation array, lymphocyte, chronic myeloid leukemia cell line, PMID 18160048
- LYL1 interacts with MRPL27 (physical association; MRPL27 dna). chromatin immunoprecipitation array, lymphocyte, chronic myeloid leukemia cell line, PMID 18160048
- LYL1 interacts with MXRA5 (physical association; MXRA5 dna). chromatin immunoprecipitation array, lymphocyte, chronic myeloid leukemia cell line, PMID 18160048
- LYL1 interacts with PCSK1N (physical association; PCSK1N dna). chromatin immunoprecipitation array, lymphocyte, chronic myeloid leukemia cell line, PMID 18160048
- LYL1 interacts with PHACTR3 (physical association; PHACTR3 dna). chromatin immunoprecipitation array, lymphocyte, chronic myeloid leukemia cell line, PMID 18160048
- LYL1 interacts with PIBF1 (physical association; PIBF1 dna). chromatin immunoprecipitation array, lymphocyte, chronic myeloid leukemia cell line, PMID 18160048
- LYL1 interacts with PIH1D2 (physical association; PIH1D2 dna). chromatin immunoprecipitation array, lymphocyte, chronic myeloid leukemia cell line, PMID 18160048
- LYL1 interacts with PLCB1 (physical association; PLCB1 dna). chromatin immunoprecipitation array, lymphocyte, chronic myeloid leukemia cell line, PMID 18160048
- LYL1 interacts with PNKP (physical association; PNKP dna). chromatin immunoprecipitation array, lymphocyte, chronic myeloid leukemia cell line, PMID 18160048
- LYL1 interacts with PTTG1 (physical association; PTTG1 dna). chromatin immunoprecipitation array, lymphocyte, chronic myeloid leukemia cell line, PMID 18160048
- LYL1 interacts with RPS25 (physical association; RPS25 dna). chromatin immunoprecipitation array, lymphocyte, chronic myeloid leukemia cell line, PMID 18160048
- LYL1 interacts with SERPINB6 (physical association; SERPINB6 dna). chromatin immunoprecipitation array, lymphocyte, chronic myeloid leukemia cell line, PMID 18160048
- LYL1 interacts with SLU7 (physical association; SLU7 dna). chromatin immunoprecipitation array, lymphocyte, chronic myeloid leukemia cell line, PMID 18160048
- LYL1 interacts with SNAP91 (physical association; SNAP91 dna). chromatin immunoprecipitation array, lymphocyte, chronic myeloid leukemia cell line, PMID 18160048
- LYL1 interacts with TBC1D17 (physical association; TBC1D17 dna). chromatin immunoprecipitation array, lymphocyte, chronic myeloid leukemia cell line, PMID 18160048
- LYL1 interacts with TMEM30A (physical association; TMEM30A dna). chromatin immunoprecipitation array, lymphocyte, chronic myeloid leukemia cell line, PMID 18160048
- LYL1 interacts with TRH (physical association; TRH dna). chromatin immunoprecipitation array, lymphocyte, chronic myeloid leukemia cell line, PMID 18160048
- LYL1 interacts with WDR5 (physical association; WDR5 dna). chromatin immunoprecipitation array, lymphocyte, chronic myeloid leukemia cell line, PMID 18160048
- LYL1 interacts with ZNF665 (physical association; ZNF665 dna). chromatin immunoprecipitation array, lymphocyte, chronic myeloid leukemia cell line, PMID 18160048
- LYL1 interacts with ZNF793 (physical association; ZNF793 dna). chromatin immunoprecipitation array, lymphocyte, chronic myeloid leukemia cell line, PMID 18160048
- MKL1 interacts with LYL1 (physical association; MKL1 dna). chromatin immunoprecipitation array, lymphocyte, chronic myeloid leukemia cell line, PMID 18160048
- NKX2-8 interacts with LYL1 (physical association; NKX2-8 dna). chromatin immunoprecipitation array, lymphocyte, chronic myeloid leukemia cell line, PMID 18160048
- NTRK3 interacts with LYL1 (physical association; NTRK3 dna). chromatin immunoprecipitation array, lymphocyte, chronic myeloid leukemia cell line, PMID 18160048
- PDCD6IP interacts with LYL1 (physical association; PDCD6IP dna). chromatin immunoprecipitation array, lymphocyte, chronic myeloid leukemia cell line, PMID 18160048
- PIAS1 interacts with LYL1 (physical association; PIAS1 dna). chromatin immunoprecipitation array, lymphocyte, chronic myeloid leukemia cell line, PMID 18160048
- PLIN3 interacts with LYL1 (physical association; PLIN3 dna). chromatin immunoprecipitation array, lymphocyte, chronic myeloid leukemia cell line, PMID 18160048
- PRDM8 interacts with LYL1 (physical association; PRDM8 dna). chromatin immunoprecipitation array, lymphocyte, chronic myeloid leukemia cell line, PMID 18160048
- RFX2 interacts with LYL1 (physical association; RFX2 dna). chromatin immunoprecipitation array, lymphocyte, chronic myeloid leukemia cell line, PMID 18160048
- RPL9 interacts with LYL1 (physical association; RPL9 dna). chromatin immunoprecipitation array, lymphocyte, chronic myeloid leukemia cell line, PMID 18160048
- STAG3L1 interacts with LYL1 (physical association; STAG3L1 dna). chromatin immunoprecipitation array, lymphocyte, chronic myeloid leukemia cell line, PMID 18160048
- STAG3L3 interacts with LYL1 (physical association; STAG3L3 dna). chromatin immunoprecipitation array, lymphocyte, chronic myeloid leukemia cell line, PMID 18160048